Organism: Brassica rapa
Source: GreenCells
Tissue: leaf

Published markers (3):
- LOC103840152 (protein NRT1/ PTR FAMILY 1.1-like)
- LOC103869848 (protein NRT1/ PTR FAMILY 1.1)
- LOC103871230 (protein NRT1/ PTR FAMILY 1.2)

Cell type: Phloem, leaf
